Possible Homo sapiens genes, matched automatically to the figure's text: CD36, TLR2, TLR4, FYN, MYD88, NLRP3

Caption: Mechanism of NLRP3 inflammasome activation in AD and PD with potential intervention of natural extractions. In the transcriptional NLRP3 inflammasome activation, Aβ recognized by toll-like receptor 4 (TLR4) in microglia activates the myeloid differentiation primary response protein MyD88 (MYD88)-nuclear-factor-κB (NF-κB) pathway, and α-synuclein recognized by toll-like receptor 2 (TLR4) and CD36 in microglia activates the Fyn kinase-mediated NF-κB pathway to elevate IL-1β and the NLRP3 expression. Along with the expression of NLRP3 following NF-κB translocation, lysosome leakage is induced by the phagocytosis of Aβ and α-syn resulted in the emission of cathepsin B, which in turn induces the NLRP3 inflammasome complex consisting of NLRP3, ASC and pro-casparase-1. The release of IL-1β promoted by active caspase-1 can cause a continuous inflammatory response that contributes to neurodegeneration in AD and PD. Meanwhile, current studies have shown that various natural extractions are able to prevent or treat in AD and PD through regulation of the NLRP3 inflammasome/caspase 1/IL-1β axis. These natural extractions can inhibit NLRP3 inflammasome activation in microglia, thereby the secretion of IL-1β was suppressed. ACP, Antrodia comphorata; BSYZ, Bushen-Yizhi formula; EVOO, Oleocanthal-rich extra-virgin olive oil; EX, Epimedii Folium and Curculiginis Rhizoma; LSP, Lychee seed polyphenol; PK, Picrorhiza kurroa; VCO, Virgin coconut oil.
Paper: A Novel Treatment Strategy by Natural Products in NLRP3 Inflammasome-Mediated Neuroinflammation in Alzheimer’s and Parkinson’s Disease. Jun Ho Lee, et al. Int J Mol Sci. 2021 Feb;22(3):1324. PMC7866084, F1
Pathway figure: NLRP3 inflammasome activation in AD and PD with potential intervention of natural extractions
